naa10 (ZFIN:ZDB-GENE-040426-2648)
Organism: Danio rerio
Type: Gene Ontology causal activity model

Annotated activities:
- naa10 has protein-N-terminal amino-acid acetyltransferase activity [PMID 26251455]